Equation: 4-amino-4-deoxyprephenate + NAD(+) = 3-(4-aminophenyl)pyruvate + CO2 + NADH + H(+)
Left side:
- 4-amino-4-deoxyprephenate: CHEBI:143070; formula C10H10NO5, charge -1; SMILES [NH3+][C@H]1C=C[C@@](CC(=O)C(=O)[O-])(C(=O)[O-])C=C1
- NAD(+) [NAD(1−)]: CHEBI:57540; formula C21H26N7O14P2, charge -1; SMILES NC(=O)c1ccc[n+]([C@@H]2O[C@H](COP(=O)([O-])OP(=O)([O-])OC[C@H]3O[C@@H](n4cnc5c(N)ncnc54)[C@H](O)[C@@H]3O)[C@@H](O)[C@H]2O)c1
Right side:
- 3-(4-aminophenyl)pyruvate: CHEBI:143071; formula C9H8NO3, charge -1; SMILES Nc1ccc(CC(=O)C(=O)[O-])cc1
- CO2 [carbon dioxide]: CHEBI:16526; formula CO2, charge 0; SMILES O=C=O
- NADH [NADH(2−)]: CHEBI:57945; formula C21H27N7O14P2, charge -2; SMILES NC(=O)C1=CN([C@@H]2O[C@H](COP(=O)([O-])OP(=O)([O-])OC[C@H]3O[C@@H](n4cnc5c(N)ncnc54)[C@H](O)[C@@H]3O)[C@@H](O)[C@H]2O)C=CC1
- H(+) [hydron]: CHEBI:15378; formula H, charge 1; SMILES [H+]
Reaction SMILES (left to right): [NH3+][C@H]1C=C[C@@](CC(=O)C(=O)[O-])(C(=O)[O-])C=C1.NC(=O)C1=CC=C[N+]([C@@H]2O[C@H](COP(=O)([O-])OP(=O)([O-])OC[C@H]3O[C@@H](N4C=NC5=C4N=CN=C5N)[C@H](O)[C@@H]3O)[C@@H](O)[C@H]2O)=C1>>NC1=CC=C(CC(=O)C(=O)[O-])C=C1.O=C=O.NC(=O)C1=CN([C@@H]2O[C@H](COP(=O)([O-])OP(=O)([O-])OC[C@H]3O[C@@H](N4C=NC5=C4N=CN=C5N)[C@H](O)[C@@H]3O)[C@@H](O)[C@H]2O)C=CC1.[H+]
Status: approved, chemically balanced.

Enzymes curated in Swiss-Prot (2 proteins, 2 organisms):
- Streptomyces pristinaespiralis: papC (P72540; physiological direction left-to-right; curator inference; PMID:9044253)
- Streptomyces venezuelae (strain ATCC 10712 / CBS 650.69 / DSM 40230 / JCM 4526 / NBRC 13096 / PD 04745): cmlC (F2RB78; physiological direction left-to-right; curator inference; PMID:11577160)

Literature: PMID:9044253, PMID:11577160

Enzyme classification: EC 1.3.1.121, 4-amino-4-deoxyprephenate dehydrogenase
Cross-references: MetaCyc RXN-20193
Rhea entry RHEA:59380.
